Cumate degradation, p-cumate => 2-oxopent-4-enoate + 2-methylpropanoate
KEGG module M00539
Class: Pathway modules > Xenobiotics biodegradation > Aromatics degradation

Reaction steps
1) p-Cumate => cis-2,3-Dihydroxy-2,3-dihydro-p-cumate. p-Cumate + Oxygen + NADH + H+ <=> cis-2,3-Dihydroxy-2,3-dihydro-p-cumate + NAD+ (R05247, EC 1.14.12.25); catalysed by p-cumate 2,3-dioxygenase subunit alpha (cmtAb, K10619), p-cumate 2,3-dioxygenase subunit beta (cmtAc, K16303), p-cumate 2,3-dioxygenase ferredoxin component (cmtAd, K16304), p-cumate 2,3-dioxygenase ferredoxin reductase component (cmtAa, K18227).
2) cis-2,3-Dihydroxy-2,3-dihydro-p-cumate => 2,3-Dihydroxy-p-cumate. cis-2,3-Dihydroxy-2,3-dihydro-p-cumate + NAD+ <=> 2,3-Dihydroxy-p-cumate + NADH + H+ (R05240, EC 1.3.1.58); catalysed by 2,3-dihydroxy-2,3-dihydro-p-cumate dehydrogenase (cmtB, K10620).
3) 2,3-Dihydroxy-p-cumate => 2-Hydroxy-3-carboxy-6-oxo-7-methylocta-2,4-dienoate. 2,3-Dihydroxy-p-cumate + Oxygen <=> 2-Hydroxy-3-carboxy-6-oxo-7-methylocta-2,4-dienoate (R05248, EC 1.13.11.-); catalysed by 2,3-dihydroxy-p-cumate/2,3-dihydroxybenzoate 3,4-dioxygenase (cmtC, dhbA, K10621).
4) 2-Hydroxy-3-carboxy-6-oxo-7-methylocta-2,4-dienoate => 2-Hydroxy-6-oxo-7-methylocta-2,4-dienoate. 2-Hydroxy-3-carboxy-6-oxo-7-methylocta-2,4-dienoate <=> 2-Hydroxy-6-oxo-7-methylocta-2,4-dienoate + CO2 (R05377, EC 4.1.1.-); catalysed by HCOMODA/2-hydroxy-3-carboxy-muconic semialdehyde decarboxylase (cmtD, dhbB, K10622).
5) 2-Hydroxy-6-oxo-7-methylocta-2,4-dienoate => 2-Hydroxy-2,4-pentadienoate + 2-Methylpropanoate. 2-Hydroxy-6-oxo-7-methylocta-2,4-dienoate + H2O <=> 2-Methylpropanoate + 2-Hydroxy-2,4-pentadienoate (R05364, EC 3.7.1.-); catalysed by HOMODA hydrolase (cmtE, K10623).

Required orthologs, block by block
1) complex of p-cumate 2,3-dioxygenase subunit alpha (cmtAb, K10619) + p-cumate 2,3-dioxygenase subunit beta (cmtAc, K16303) + p-cumate 2,3-dioxygenase ferredoxin component (cmtAd, K16304) + p-cumate 2,3-dioxygenase ferredoxin reductase component (cmtAa, K18227)
2) 2,3-dihydroxy-2,3-dihydro-p-cumate dehydrogenase (cmtB, K10620)
3) 2,3-dihydroxy-p-cumate/2,3-dihydroxybenzoate 3,4-dioxygenase (cmtC, dhbA, K10621)
4) HCOMODA/2-hydroxy-3-carboxy-muconic semialdehyde decarboxylase (cmtD, dhbB, K10622)
5) HOMODA hydrolase (cmtE, K10623)

Logical definition
K10619+K16303+K16304+K18227 K10620 K10621 K10622 K10623

Pathways
  Xylene degradation (map00622)
  Metabolic pathways (map01100)
  Microbial metabolism in diverse environments (map01120)
  Degradation of aromatic compounds (map01220)

Reaction modules
  RM004  Dihydroxylation of aromatic ring, type 1 (dioxygenase and dehydrogenase reactions)
  RM010  Dihydroxylation and meta-cleavage of aromatic ring, type 1
